Candidate Homo sapiens genes, from OCR of the figure and alias matching: STAG2, B2M, MYD88, POLE, ERCC2, HLA-A, NRAS, KRAS, HRAS, ATM, BRAF, IDH1, FBXW7, SON, PIM1, SF3B1, RB1, NF2, TNF, RGS7, GNAQ, CDKN2A, ARHGAP35, RHO, RPL22, KMT2A, ARID2, APC, ZFHX3, PIR, KMT2D, BCOR, EP300, SETD2, BAP1, CTCF, POR, ATRX, SMAD4, VHL, PTEN, PIK3CA, CARD11, EGFR, KIT, FLG, MTOR, FGFR3, FGFR2, ME1
Candidate Mus musculus genes, from OCR of the figure and alias matching: Stag2, Apk, B2m, Myd88, Pole, Ercc2, Nras, Kras, Hras, Pt, Atm, Braf, Idh1, Fbxw7, Son, Pim1, Sf3b1, Rb1, Nf2, Tnf, Rgs7, Gnaq, Cdkn2a, Gna11, Arhgap35, Notch1, mc, di, Rho, Rpl22, Kmt2a, Arid2, Cea, Apc, Zfhx3, Pir, Kmt2d, Bcor, Ep300, Setd2, Bap1, Ctcf, Por, Atrx, Smad4, Vhl, Pten, Pik3ca, Card11, Egfr, Kit, Flg, Mtor, Fgfr3, Fgfr2, Ad, ci, sc, cy, Me1

Caption: a, Physical interactions between driver genes (based on 11,873 samples; identified by MutPanning) are visualized as a minimum-spanning tree based on a large-scale protein-protein interaction database. The color of each gene reflects its associated pathway, and the dot size indicates its maximum mutation frequency across the 28 cancer types examined in this study. b, We aggregated mutations across all driver genes in the same pathway and determined the relative contributions (dot sizes) of different pathways (rows) to the mutational landscape of 28 different cancer types (columns). The contribution of the most frequently mutated gene in each pathway is shown as a dark area within each dot.
Paper: Identification of cancer driver genes based on nucleotide context. Felix Dietlein, et al. Nat Genet. ;52(2):208-218. PMC7031046, F6
Pathway figure: Identification of cancer driver genes based on nucleotide context
